Fisetin Inhibits Migration and Invasion of Human Cervical Cancer Cells by Down-Regulating Urokinase Plasminogen Activator Expression through Suppressing the p38 MAPK-Dependent NFKB Signaling Pathway
Fisetin Inhibits Migration and Invasion of Human Cervical Cancer Cells by Down-Regulating Urokinase Plasminogen Activator Expression through Suppressing the p38 MAPK-Dependent NF-κB Signaling Pathway. Ruey-Hwang Chou, et al. PLoS One. 2013;8(8):e71983. PMC3733924, F7

Fisetin inhibits the phosphorylation of p38 MAPK and impairs translocation of NF-κB to the nucleus. The decreased NF-κB in the nucleus reduces its binding on the promoter of the uPA gene, and results in repressing the expression and activity of uPA, thereby disrupting the migratory and invasive ability of cervical cancer SiHa cells.

Possible Homo sapiens genes, matched automatically to the figure's text: MAPK13, MAPK11, MAPK12, NFKB1, MAPK14
